# Module M56.49: negative regulation of DNA-templated transcription, initiation

Organism: Escherichia coli str. K-12 substr. MG1655
Source: Abasy Atlas
Method: natural decomposition of the regulatory network into locally independent modules

Genes:
- deoR: DeoR DNA-binding transcriptional repressor

Enriched processes: negative regulation of DNA-templated transcription, initiation (GO:2000143, q = 1.2e-02)
